Ortholog: heat shock protein beta-1
KEGG ortholog K04455
Symbol: HSPB1

[Pathways]
MAPK signaling pathway (map04010)
VEGF signaling pathway (map04370)
Amoebiasis (map05146)

[Diseases]
Charcot-Marie-Tooth disease (H00264)
Distal hereditary motor neuropathies (H00856)

[Functional classification]
KEGG Orthology (KO) > Brite Hierarchies > Protein families: genetic information processing > Spliceosome
KEGG Orthology (KO) > Brite Hierarchies > Protein families: genetic information processing > Chaperones and folding catalysts
KEGG Orthology (KO) > Brite Hierarchies > Protein families: signaling and cellular processes > Exosome
Spliceosome > Complex B > U4/U6.U5 tri-snRNP components > U4/U6.U5 tri-snRNP related factors
Spliceosome > Complex C > U4/U6.U5 tri-snRNP components > U4/U6.U5 tri-SnRNP related factors
Chaperones and folding catalysts > Heat shock proteins > HSP20
Exosome > Exosomal proteins > Exosomal proteins of other body fluids (saliva and urine)
Exosome > Exosomal proteins > Exosomal proteins of breast cancer cells
Exosome > Exosomal proteins > Exosomal proteins of bladder cancer cells

[Genes in model organisms]
Homo sapiens (human): HSPB1
Mus musculus (house mouse): Hspb1
Rattus norvegicus (rat): Hspb1
Danio rerio (zebrafish): hspb1

[References]
Rogalla T et al. Regulation of Hsp27 oligomerization, chaperone function, and protective activity against oxidative stress/tumor necrosis factor alpha by phosphorylation. J Biol Chem 274:18947-56 (1999) doi:10.1074/jbc.274.27.18947
Acunzo J et al. Small heat shock proteins HSP27 (HspB1), alphaB-crystallin (HspB5) and HSP22 (HspB8) as regulators of cell death. Int J Biochem Cell Biol 44:1622-31 (2012) doi:10.1016/j.biocel.2012.04.002
